Caption: In this model, natively folded Aβ monomers preferentially form Aβ trimers under physiological conditions, whereas dimers are formed following the misfolding of Aβ monomers induced by aging, post-translational modification of the primary sequence of Aβ or a chaperone protein. Both Aβ assemblies constitute the pool of low molecular weight (LMW) or low-n oAβ from which two pathways emerge. The “Off” pathway does not lead to the formation of insoluble fibrillar amyloid and is characterized by its immunoreactivity to the conformation-specific oligomer antibody A11. By contrast, the “On” pathway promotes the formation of fibrillar Aβ and molecules involved in this pathway are immunopositive to the conformation-specific fibril antibody OC. Once a species of Aβ has entered one of these paths, it cannot effectuate a horizontal transfer into the opposite pathway but instead it must de disassembled back into a monomeric state. The thickness of arrows illustrates the favored direction of the putative equilibrium suggested by integrated experimental observations.
Paper: Toxic oligomer species of amyloid-β in Alzheimer’s disease, a timing issue. Sylvain E. Lesné. Swiss Med Wkly. ;144:w14021-w14021. PMC5858692, F1
Pathway figure: Toxic oligomer species of amyloidB in Alzheimer’s disease, a timing issue
